# NADH dehydrogenase (ubiquinone) Fe-S protein 1
KEGG ortholog K03934
Symbol: NDUFS1
EC: 7.1.1.2

## Reactions catalysed
  Ubiquinone + NADH + H+ + 4 H+ <=> Ubiquinol + NAD+ + 4 H+ (R11945)

## Pathways
  Oxidative phosphorylation (map00190)
  Metabolic pathways (map01100)
  Thermogenesis (map04714)
  Retrograde endocannabinoid signaling (map04723)
  Non-alcoholic fatty liver disease (map04932)
  Alzheimer disease (map05010)
  Parkinson disease (map05012)
  Amyotrophic lateral sclerosis (map05014)
  Huntington disease (map05016)
  Prion disease (map05020)
  Pathways of neurodegeneration - multiple diseases (map05022)
  Chemical carcinogenesis - reactive oxygen species (map05208)
  Diabetic cardiomyopathy (map05415)

## Modules
  NADH dehydrogenase (ubiquinone) Fe-S protein/flavoprotein complex, mitochondria (M00143)

## Diseases
  Mitochondrial complex I deficiency (H00473)

## Functional classification
  Enzymes > 7. Translocases > 7.1  Catalysing the translocation of protons > 7.1.1  Linked to oxidoreductase reactions > 7.1.1.2  NADH:ubiquinone reductase (H+-translocating)

## Genes in model organisms
  Homo sapiens (human): NDUFS1
  Mus musculus (house mouse): Ndufs1
  Drosophila melanogaster (fruit fly): ND-75
  Caenorhabditis elegans (nematode): nuo-5
  Arabidopsis thaliana (thale cress): EMB1467
  Rattus norvegicus (rat): Ndufs1
  Danio rerio (zebrafish): ndufs1
  Oryza sativa japonica (Japanese rice): 4333901

## Cross-references
  GO: 0008137
  TC: 3.D.1.6

## References
  Chow W et al. Determination of the cDNA sequence for the human mitochondrial 75-kDa Fe-S protein of NADH-coenzyme Q reductase. Eur J Biochem 201:547-50 (1991) PMID:1935949
